Text mining of the figure suggests these Homo sapiens genes: IL1B, TLR4, CXCL8, CXCL1, LCN2

Caption: Molecular mechanisms of the immune response are involved in the progression of ALD. 1) Immune cells recognize PAMPs and DAMPs triggered by ALD through PRRs, initiating responses to clear pathogens and dead cells, which may also trigger immune cells to attack the liver, exacerbating liver damage. 2) Alcohol intake increases gut permeability and LPS leakage, LPS is translocated into the liver, activating the TLR4/NF-κB signaling pathway of liver Kupffer cells, and promoting the production of inflammatory cytokines such as TNF-α, IL-6 and IL-1β. 3) Chemokines CXCL1 and CXCL8 promote neutrophil adhesion to hepatic sinusoidal endothelial cells and migration to the liver, exacerbating liver inflammation. In addition, LCN2 promotes the chemotaxis of neutrophils. 4) In AAH patients, high expression of immune checkpoints PD1 and TIM3 on T cells may lead to impaired antibacterial immune response and decreased antibacterial activity of T cells and neutrophils. 5) Alcohol downregulates the expression level of CRIg on the surface of Kupffer cells, weakening the liver’s ability to phagocytize pathogens, thereby accelerating the progression of ALD. 6) Alcohol causes NK cell apoptosis, disrupts the balance between NK cells and ILC1 cells, increases the expression of IL-17A, and further aggravates liver inflammation and fibrosis. 7) Alcohol affects the intestinal immune balance, reduces mucosal-associated invariant T cells, increases intestinal susceptibility and causes intestinal damage, thereby destroying the intestinal-liver axis and aggravating ALD. Abbreviation: ALD, Alcohol-Related Liver Disease; CRIg, complement receptor of the immunoglobulin superfamily; CXCL1, C-X-C Motif Chemokine Ligand 1; CXCL8, C-X-C Motif Chemokine Ligand 8; DAMPs, Damage-associated molecular patterns; IL-17A, Interleukin 17A; ILC1, Group 1 innate lymphoid cells; LCN2, Lipocalin 2; NK, Natural killer; PAMPs, Pathogen-associated molecular patterns; PD1, Programmed Cell Death 1; PRRs, Pattern recognition receptors; TIM3, TIMP Metallopeptidase Inhibitor 3; KCs, Kupffer cells
Paper: Alcohol-related liver disease (ALD): current perspectives on pathogenesis, therapeutic strategies, and animal models. Xiao Hong, et al. Front Pharmacol. 2024;15(NA). PMC11635172, F3
Pathway figure: Molecular mechanisms of the immune response are involved in the progression of ALD
